Pathway figure: The core biochemical network of the ceramide/sphingosine-1-phosphate rheostat
Paper: Genetics of the ceramide/sphingosine-1-phosphate rheostat in blood pressure regulation and hypertension. Mogens Fenger, et al. BMC Genet. 2011;12:44-44. PMC3115901, Figure 4
Text mining of the figure suggests these Homo sapiens genes: GCLC, CES1, CERS5, SPTLC3, FFAR1

Caption: The core biochemical network of the ceramide/sphingosine-1-phosphate rheostat. A comprehensive core network is depicted including the possible source of free fatty acids synthesized de novo in the vascular bed (the fatty acid elongation enzyme, ELOV3), as well as the oxidative-redox system (GCLC and GCLM) which regulates neutral sphingomyelinase activity, a source of ceramides. These latter are only introduced as "summary" variables as the focus has been on the de novo pathway of ceramide synthesis. Node degrees are shown in the brackets.
